Curated chemical-gene interactions, Comparative Toxicogenomics Database
Organism: Homo sapiens

Interactions in context:
- the compound binds to and results in increased activity of PTGDR protein (PMID 9579725)
- the compound inhibits the reaction [Prostaglandin D2 binds to PTGDR protein] (PMID 9579725)

Effects on cell and tissue processes:
- the compound binds to and results in increased cAMP biosynthetic process, in HEK293 Cells (PMID 9579725)

Compound: ZK 110841 (MeSH C061300)
